ModelSEED biochemistry: compounds

Escherichia coli serotype O:117 O antigen repeat unit (cpd46050): formula C34H58N2O25, charge 0, mass 894.83; SMILES CC(=O)N[C@@H]1[C@@H](O[C@@H]2O[C@H](CO)[C@H](O[C@@H]3O[C@H](CO)[C@@H](O[C@@H]4O[C@@H](C)[C@H](O)[C@@H](O[C@@H]5O[C@H](CO)[C@H](O)[C@H](O)[C@H]5NC(C)=O)[C@H]4O)[C@H](O)[C@H]3O)[C@H](O)[C@H]2O)[C@@H](O)[C@@H](CO)O[C@@H]1O; InChIKey RRUFLJRQDAHMSW-BSVHMBHESA-N; synonyms N-acetyl-beta-D-galactosaminyl-(1->3)-alpha-L-rhamnosyl-(1->4)-alpha-D-glucosyl-[1->4]-beta-D-galactosyl-[1->3]-N-acetyl-alpha-D-galactosamine; beta-D-GalNAc-(1->3)-alpha-L-Rha-(1->4)-alpha-D-Glc-(1->4)-beta-D-Gal-(1->3)-GalNAc; MetaCyc CPD-24104
Escherichia coli serotype O:151 O antigen repeat unit (cpd46051): formula C35H63N4O26P, charge 0, mass 986.868; SMILES CC(=[NH2+])N[C@@H]1[C@H](O[C@@H]2[C@@H](NC(C)=O)[C@H](O)O[C@H](CO)[C@H]2O[C@@H]2O[C@H](CO)[C@@H](O)[C@H](O)[C@H]2NC(C)=O)O[C@@H](C)[C@@H](O)[C@H]1O[C@H]1O[C@H](COP(=O)([O-])OC[C@@H](O)[C@@H](O)[C@@H](O)CO)[C@H](O)[C@H](O)[C@H]1O; InChIKey XPBNLQKYCCSLPO-GGCLNLMQSA-N; synonyms D-Rib-ol-5P-(O->6)-alpha-D-Gal-(1->3)-alpha-L-FucNAm-(1->3)-[beta-D-GlcNAc-(1->4)]-beta-D-GlcNAc; D-ribitol 5-phosphate-(O->6)-alpha-D-galactopyranosyl-(1->3)-2,6-dideoxy-2-acetamidino-beta-L-galactosyl-(1->3)-[N-acetyl-beta-D-glucosaminyl-(1->4)]-N-acetyl-beta-D-glucosamine; MetaCyc CPD-23950
Escherichia coli serotype O:73-1 O antigen repeat unit (cpd46052): formula C32H55NO26, charge 0, mass 869.778; SMILES CC(=O)N[C@@H]1[C@@H](O[C@@H]2O[C@H](CO)[C@@H](O)[C@H](O[C@H]3O[C@H](CO)[C@@H](O)[C@H](O)[C@H]3O)[C@@H]2O[C@H]2O[C@H](CO)[C@@H](O)[C@H](O)[C@@H]2O[C@H]2O[C@H](CO)[C@@H](O)[C@H](O)[C@@H]2O)[C@@H](O)[C@@H](CO)O[C@@H]1O; InChIKey PABWHNBYOHQNGR-UQQHLPAKSA-N; synonyms alpha-D-Man-(1->2)-alpha-D-Man-(1->2)-[alpha-D-Glc-(1->3)]-beta-D-Man-(1->3)-alpha-D-GalNAc; alpha-D-mannopyranosyl-(1->2)-alpha-D-mannopyranosyl-(1->2)-[alpha-D-glucopyranosyl-(1->3)]-beta-D-mannopyranosyl-(1->3)-N-acetyl-alpha-D-galactosamine; MetaCyc CPD-23890
Salmonella enterica serotype O:52 O antigen repeat unit (cpd46053): formula C33H56N2O25, charge 0, mass 880.804; SMILES CC(=O)N[C@@H]1[C@@H](O[C@@H]2O[C@H](CO)[C@H](O[C@H]3O[C@H](CO)[C@@H](O[C@@H]4O[C@H](CO)[C@H](O[C@@H]5O[C@H](CO)[C@@H](O)[C@H]5O)[C@H](O)[C@H]4O)[C@H](O)[C@H]3NC(C)=O)[C@H](O)[C@H]2O)[C@H](O)[C@@H](CO)O[C@@H]1O; InChIKey NYRFECFQOZPICD-KSHBYEGHSA-N; synonyms Escherichia coli serotype O:153 O antigen repeat unit; beta-D-Ribf-(1->4)-beta-D-Gal-(1->4)-alpha-D-GlcNAc-(1->4)-beta-D-Gal-(1->3)-alpha-D-GlcNAc; beta-D-ribofuranosyl-(1->4)-beta-D-galactopyranosyl-(1->4)-N-acetyl-alpha-D-glucosaminyl-(1->4)-beta-D-galactopyranosyl-(1->3)-N-acetyl-alpha-D-glucosamine; MetaCyc CPD-23836
Salmonella enterica serotype O:11 O antigen repeat unit (cpd46054): formula C26H45NO20, charge 0, mass 691.636; SMILES CC(=O)N[C@@H]1[C@@H](O[C@@H]2O[C@@H](C)[C@H](O[C@H]3O[C@H](CO)[C@H](O[C@@H]4O[C@H](CO)[C@@H](O)[C@H](O)[C@@H]4O)[C@H](O)[C@H]3O)[C@@H](O)[C@H]2O)[C@H](O)[C@@H](CO)O[C@H]1O; InChIKey ZARWHJDSEJYEBG-WCAVQQIESA-N; synonyms Escherichia coli serotype O:75 O antigen repeat unit; Salmonella enterica group F O antigen repeat unit; beta-D-Man-(1->4)-alpha-D-Gal-(1->4)-alpha-L-rha-(1->3)-beta-D-GlcNAc; beta-D-mannopyranosyl-(1->4)-N-acetyl-beta-D-glucosamine; MetaCyc CPD-23767
Escherichia coli serotype O:2 O antigen repeat unit (cpd46055): formula C34H58N2O22, charge 0, mass 846.832; SMILES CC(=O)N[C@H]1[C@@H](O)[C@@H](C)O[C@H](O[C@H]2[C@H](O[C@H]3[C@H](O[C@@H]4[C@@H](O)[C@H](C)O[C@H](O[C@H]5[C@H](O)[C@@H](NC(C)=O)[C@H](O)O[C@@H]5CO)[C@@H]4O)O[C@@H](C)[C@H](O)[C@H]3O)O[C@@H](C)[C@H](O)[C@H]2O)[C@@H]1O; InChIKey YUWFFHOYUPNHPF-ZRGDJBITSA-N; synonyms 3-acetamido-3-deoxy-alpha--D-fucosyl-(1->2)-alpha-L-rhamnosyl-(1->2)-alpha-L-rhamnosyl-(1->3)-beta-L-rhamnopyranosyl-(1->4)-N-acetyl-beta-D-glucosamine; alpha-D-Fuc3NAc-(1->2)-alpha-L-Rha-(1->2)-alpha-L-Rha-(1->3)-beta-L-Rha-(1->4)-beta-D-GlcNAc; MetaCyc CPD-24292
Escherichia coli serotype O:56 O antigen repeat unit (cpd46056): formula C31H51N2O24, charge -1, mass 835.743; SMILES CC(=O)N[C@@H]1[C@@H](O[C@@H]2O[C@H](CO)[C@@H](O)[C@H](O[C@]3(C(=O)[O-])C[C@H](O)[C@@H](NC(C)=O)[C@H]([C@H](O)[C@H](O)CO)O3)[C@H]2O[C@H]2O[C@H](CO)[C@H](O)[C@H](O)[C@H]2O)[C@H](O)[C@@H](CO)O[C@H]1O; InChIKey YKPOWGRXGQIXHG-IPQGSARCSA-M; synonyms alpha-N-acetyl-neuraminyl-(2->3)-[alpha-D-galactosyl-(1->2)]-beta-D-glucopyranosyl-(1->3)-N-acetyl-beta-D-glucosamine; alpha-Neu5Ac-(2->3)-[alpha-D-Gal-(1->2)]-beta-D-Glc-(1->3)-beta-D-GlcNAc; MetaCyc CPD-24064
Escherichia coli serotype O:23 O antigen repeat unit (cpd46057): formula C42H71N3O31, charge 0, mass 1114.024; SMILES CC(=O)N[C@@H]1[C@@H](O[C@H]2O[C@H](CO)[C@H](O)[C@H](O[C@@H]3O[C@H](CO)[C@H](O[C@H]4O[C@H](CO)[C@@H](O)[C@H](O)[C@H]4O)[C@H](O[C@@H]4O[C@H](CO)[C@@H](O)[C@H](O)[C@H]4NC(C)=O)[C@H]3O)[C@H]2NC(C)=O)[C@H](O)[C@@H](CO[C@H]2O[C@H](CO)[C@@H](O)[C@H](O)[C@H]2O)O[C@H]1O; InChIKey CCIKUZFDQDMCGZ-OZSMAUKYSA-N; synonyms alpha-D-Glc-(1->4)-[beta-D-GlcNAc-(1->3)]-beta-D-Gal-(1->3)-alpha-D-GalNAc-(1->3)-[alpha-D-Glc-(1->6)]-beta-D-GlcNAc; alpha-D-glucopyranosyl-(1->4)-[N-acetyl-beta-D-glucosaminyl-(1->3)]-beta-D-galactopyranosyl-(1->3)-N-acetyl-alpha-D-galactosaminyl-(1->3)-[alpha-D-glucopyranosyl-(1->6)]-N-acetyl-beta-D-glucosamine; MetaCyc CPD-23947
Escherichia coli serotype O:11 O antigen repeat unit (cpd46058): formula C34H58N2O24, charge 0, mass 878.831; SMILES CC(=O)N[C@@H]1[C@@H](O[C@@H]2O[C@@H](C)[C@@H](O)[C@@H](O[C@H]3O[C@H](CO[C@H]4O[C@H](CO)[C@H](O)[C@H](O[C@@H]5O[C@@H](C)[C@@H](O)[C@@H](O)[C@@H]5O)[C@H]4NC(C)=O)[C@@H](O)[C@H](O)[C@@H]3O)[C@@H]2O)[C@@H](O)[C@@H](CO)O[C@H]1O; InChIKey HPDAZJFIKKUGAY-DGJDTNOESA-N; synonyms alpha-L-Fuc-(1->3)-alpha-D-GalNAc-(1->6)-alpha-D-Man-(1->3)-alpha-L-Fuc-(1->3)-beta-D-GalNAc; alpha-L-fucopyranose-(1->3)-N-acetyl-alpha-D-galactosaminyl-(1->6)-alpha-D-mannpyranose-(1->3)-N-acetyl-beta-D-galactosamine; MetaCyc CPD-23884
Escherichia coli serotype O:5 O antigen repeat unit (cpd46059): formula C27H46N2O19, charge 0, mass 702.662; SMILES CC(=O)N[C@@H]1[C@@H](O)[C@H](O[C@H]2[C@@H](O)[C@H](O[C@@H]3[C@H](O)[C@@H](O)[C@H](O[C@H]4[C@@H](O)[C@@H](CO)O[C@H](O)[C@@H]4NC(C)=O)O[C@@H]3CO)O[C@@H]2CO)O[C@H](C)[C@H]1O; InChIKey XLUWRGSDBQHBCS-FFORCCPMSA-N; synonyms N-3-acetyl-beta-D-quinovosaminyl-(1->3)-beta-D-ribofuranosyl-(1->4)-beta-D-galactosyl-(1->3)-N-acetyl-alpha-D-galactosamine; beta-D-Qui3NAc-(1->3)-beta-D-Ribf-(1->4)-beta-D-Gal-(1->3)-alpha-D-GalNAc; MetaCyc CPD-23824
(6E)-9-hydroxynerolidol (cpd46060): formula C15H26O2, charge 0, mass 238.369; SMILES C=CC(C)(O)CC/C=C(\C)CC(O)C=C(C)C; InChIKey TZCKNDPYYKEPHO-MDWZMJQESA-N; MetaCyc CPD-22687; reaction: O2 + Reduced flavin + (6E)-nerolidol <=> H2O + H+ + Flavin + (6E)-9-hydroxynerolidol (rxn59551)
Escherichia coli serotype O:177 O antigen repeat unit (cpd46061): formula C30H51N3O18, charge 0, mass 741.742; SMILES CC(=O)N[C@@H]1[C@H](O[C@@H]2[C@H](O)[C@H](C)O[C@@H](O[C@H]3[C@H](O)[C@@H](CO)O[C@@H](O)[C@@H]3NC(C)=O)[C@H]2NC(C)=O)O[C@@H](C)[C@@H](O)[C@H]1O[C@@H]1O[C@@H](C)[C@H](O)[C@@H](O)[C@H]1O; InChIKey NIXPYXGPQILUMI-NTOXVMEMSA-N; synonyms alpha-L-Rha-(1->3)-alpha-L-FucNAc-(1->3)-alpha-L-FucNAc-(1->3)-beta-D-GlcNAc; alpha-L-rhamnosyl-(1->3)-alpha-L-N-acetyl-L-fucosaminyl-(1->3)-alpha-L-N-acetyl-L-fucosaminyl-(1->3)-N-acetyl-beta-D-glucosamine; MetaCyc CPD-24208
Escherichia coli serotype O:15 O antigen repeat unit (cpd46062): formula C22H38N2O15, charge 0, mass 570.547; SMILES CC(=O)N[C@@H]1[C@H](O[C@H]2[C@H](O)[C@@H](CO)O[C@@H](O)[C@@H]2NC(C)=O)O[C@@H](C)[C@@H](O)[C@H]1O[C@@H]1O[C@H](CO)[C@H](O)[C@H](O)[C@H]1O; InChIKey FTGVNHMEJZCJPC-PWPCPYRWSA-N; synonyms Citrobacter serotype O:35 O antigen repeat unit; beta-D-Gal-(1->3)-alpha-L-FucNAc-(1->3)-beta-D-GlcNAc; beta-D-galactosyl-(1->3)-alpha-L-N-acetyl-L-fucosaminyl-(1->3)-N-acetyl-beta-D-glucosamine; MetaCyc CPD-24047
Escherichia coli serotype O:166 O antigen repeat unit (cpd46063): formula C34H58N2O26, charge 0, mass 910.83; SMILES CC(=O)N[C@@H]1[C@@H](O[C@H]2O[C@H](CO)[C@H](O[C@H]3O[C@H](CO[C@H]4O[C@H](CO)[C@H](O)[C@H](O)[C@H]4O)[C@H](O)[C@H](O)[C@H]3O)[C@H](O[C@@H]3O[C@H](CO)[C@@H](O)[C@H](O)[C@H]3O)[C@H]2NC(C)=O)[C@@H](O)[C@@H](CO)O[C@H]1O; InChIKey HOLBBZGCTBNZBV-LAKBLVNWSA-N; synonyms alpha-D-Gal-(1->6)-alpha-D-Gal-(1->4)-[beta-D-Glc-(1->3)]-alpha-D-GalNAc-(1->3)-beta-D-GalNAc; alpha-D-galactopyranosyl-(1->6)-alpha-D-galactopyranosyl-(1->4)-[beta-D-glucopyranosyl-(1->3)]-N-acetyl-alpha-D-galactosaminyl-(1->3)-N-acetyl-beta-D-galactosamine; MetaCyc CPD-23941
Salmonella enterica serotype O:62 O antigen repeat unit (cpd46064): formula C40H67N3O27, charge 0, mass 1021.973; SMILES CC(=O)N[C@@H]1[C@@H](O[C@@H]2O[C@@H](C)[C@H](O)[C@@H](O)[C@H]2O[C@@H]2O[C@@H](C)[C@H](O)[C@@H](O[C@@H]3O[C@@H](C)[C@H](O)[C@@H](O)[C@H]3O[C@@H]3O[C@@H](C)[C@H](O)[C@@H](O)[C@H]3O[C@H]3O[C@H](C(N)=O)[C@H](O)[C@H](O)[C@H]3NC(C)=O)[C@H]2O)[C@H](O)[C@@H](CO)O[C@H]1O; InChIKey NPZOUAVSDQOOQA-GSBWTLFYSA-N; synonyms Escherichia coli serotype O:35 O antigen repeat unit; alpha-2-acetamido-2-deoxy-D-galacturonamide-(1->2)-alpha-L-rhamnopyranosyl-(1->2)-alpha-L-rhamnopyranosyl-(1->3)-alpha-L-rhamnopyranosyl-(1->2)-alpha-L-rhamnopyranosyl-(1->3)-N-acetyl-beta-D-glucosamine; alpha-GalNAcAN-(1->2)-alpha-L-Rha-(1->2)-alpha-L-Rha-(1->3)-alpha-L-Rha-(1->2)-alpha-L-Rha-(1->3)-beta-D-GlcNAc; MetaCyc CPD-23871
Salmonella enterica serotype O:47 O antigen repeat unit (cpd46065): formula C27H50N3O21P, charge 0, mass 783.673; SMILES CC(=[NH2+])N[C@@H]1[C@H](O[C@H]2[C@H](O)[C@@H](CO)O[C@H](O)[C@@H]2NC(C)=O)O[C@@H](C)[C@@H](O)[C@H]1O[C@H]1O[C@H](COP(=O)([O-])OC[C@@H](O)[C@@H](O)[C@@H](O)CO)[C@H](O)[C@H](O)[C@H]1O; InChIKey VGYMYUMRHXIWMZ-PSPZOYCPSA-N; synonyms Salmonella enterica group X O antigen repeat unit; D-Rib-ol-5P-(O->6)-alpha-D-Gal-(1->3)-alpha-L-FucNAm-(1->3)-alpha-D-GlcNAc; D-ribitol 5-phosphate-(O->6)-alpha-D-galactopyranosyl-(1->3)-2,6-dideoxy-2-acetamidino-beta-L-galactosyl-(1->3)-N-acetyl-alpha-D-glucosamine; MetaCyc CPD-23814
Escherichia coli serotype O:169 O antigen repeat unit (cpd46066): formula C38H62NO32, charge -1, mass 1044.895; SMILES CC(=O)N[C@@H]1[C@@H](O[C@H]2O[C@H](CO)[C@@H](O)[C@H](O)[C@@H]2O[C@H]2O[C@H](CO[C@H]3O[C@H](CO[C@@H]4O[C@H](CO)[C@@H](O)[C@H](O)[C@H]4O)[C@H](O[C@@H]4O[C@H](C(=O)[O-])[C@@H](O)[C@H](O)[C@H]4O)[C@H](O)[C@H]3O)[C@@H](O)[C@H](O)[C@@H]2O)[C@@H](O)[C@@H](CO)O[C@H]1O; InChIKey OERKBYDLJDYBIJ-ZWDWXQOBSA-M; synonyms beta-D-Glc-(1->6)-[beta-D-GlcA-(1->4)]-alpha-D-Gal-(1->6)-alpha-D-Man-(1->2)-alpha-D-Man-(1->3)-beta-D-GalNA; beta-D-glucopyranosyl-(1->6)-[beta-D-glucuronosyl-(1->4)]-alpha-D-galactopyranosyl-(1->6)-alpha-D-mannopyranosyl-(1->3)-alpha-D-mannopyranosyl-(1->3)-N-acetyl-beta-D-galactosamine; MetaCyc CPD-24157
Salmonella enterica serotype O:9,46 O antigen repeat unit (cpd46067): formula C24H42O18, charge 0, mass 618.585; SMILES C[C@H]1O[C@@H](O[C@@H]2[C@@H](O)[C@@H](O)O[C@H](CO)[C@@H]2O)[C@@H](O)[C@@H](O)[C@@H]1O[C@@H]1O[C@H](CO)[C@@H](O)[C@H](O[C@H]2O[C@H](C)[C@@H](O)C[C@@H]2O)[C@@H]1O; InChIKey KBKKKSLORYFXSB-LDKBHNCVSA-N; synonyms Salmonella enterica group D2 O antigen repeat unit; alpha-D-Tyv-(1->3)-beta-D-Man-(1->4)-alpha-L-Rha-(1->3)-alpha-D-Gal-PP-Und; alpha-D-tyvelosyl-(1->3)-beta-D-mannopyranosyl-(1->4)-alpha-L-rhamnopyranosyl-(1->3)-alpha-D-galactopyranosyl-diphospholipid; MetaCyc CPD-24016
Salmonella enterica serotype O:40 O antigen repeat unit (cpd46068): formula C36H61N3O26, charge 0, mass 951.882; SMILES CC(=O)N[C@@H]1[C@@H](O[C@@H]2O[C@H](CO)[C@@H](O[C@@H]3O[C@H](CO)[C@@H](O)[C@H](O[C@H]4O[C@H](CO)[C@H](O)[C@H](O)[C@H]4NC(C)=O)[C@@H]3O[C@@H]3O[C@H](CO)[C@@H](O)[C@H](O)[C@H]3NC(C)=O)[C@H](O)[C@H]2O)[C@@H](O)[C@@H](CO)O[C@@H]1O; InChIKey VUTDKYWSYAMKOW-INUBITIASA-N; synonyms Salmonella enterica group R O antigen repeat unit; N-acetyl-alpha-D-galactosaminyl-[N-acetyl-beta-D-glucosaminyl-(1->2)]-(1->3)-beta-D-mannopyranosyl-(1->4)-beta-beta-D-glucopyranosyl-(1->3)-N-acetyl-alpha-D-galactosamine; alpha-D-GalNAc-(1->3)-[beta-D-GlcNAc-(1->2)]-beta-D-Man-(1->4)-beta-D-Glc-(1->3)-alpha-D-GalNAc; MetaCyc CPD-23927